MNXR108724: acetyl-CoA:alpha-tubulin-L-lysine N(epsilon)-acetyltransferase

Reaction: acetyl-CoA + [alpha-Tubulin]-L-lysine = [alpha-Tubulin]-N6-acetyl-L-lysine + CoA
Mass and charge balanced.
Compounds:
- acetyl-CoA (MNXM1104266; chebi:57288), C23H34N7O17P3S, charge -4, SMILES CC(=O)SCCNC(=O)CCNC(=O)[C@H](O)C(C)(C)COP(=O)([O-])OP(=O)([O-])OC[C@H]1O[C@@H](N2C=NC3=C2N=CN=C3N)[C@H](O)[C@@H]1OP(=O)([O-])[O-]
- [alpha-Tubulin]-L-lysine (MNXM96172; keggC:C03318), C7H13N3O2*2, charge 0, SMILES [*]NC(=O)[C@H](CCCCN)NC([*])=O
- [alpha-Tubulin]-N6-acetyl-L-lysine (MNXM726993; keggC:C04149), C9H15N3O3*2, charge 0, SMILES [*]NC(=O)[C@H](CCCCNC(C)=O)NC([*])=O
- CoA (MNXM727276; chebi:57287), C21H32N7O16P3S, charge -4, SMILES CC(C)(COP(=O)([O-])OP(=O)([O-])OC[C@H]1O[C@@H](N2C=NC3=C2N=CN=C3N)[C@H](O)[C@@H]1OP(=O)([O-])[O-])[C@@H](O)C(=O)NCCC(=O)NCCS
EC numbers: 2.3.1.108 (alpha-tubulin N-acetyltransferase)

The same reaction in each source database:
- KEGG R04192 (acetyl-CoA:alpha-tubulin-L-lysine N(epsilon)-acetyltransferase): Acetyl-CoA + [alpha-Tubulin]-L-lysine <=> CoA + [alpha-Tubulin]-N6-acetyl-L-lysine
